Acetylation

Organism: Homo sapiens
Source: Reactome R-HSA-156582; GO: xenobiotic metabolic process (GO:0006805)

N-acetyltransferases (NATs; EC 2.3.1.5) utilize acetyl Co-A in acetylation conjugation reactions. This is the preferred route of conjugating aromatic amines (R-NH2, converted to aromatic amides R-NH-COCH3) and hydrazines (R-NH-NH2, converted to R-NH-NH-COCH3). Aliphatic amines are not substrates for NAT. The basic reaction is
Acetyl-CoA + an arylamine = CoA + an N- acetylarylamine
NATs are cytosolic and in humans, 2 isoforms are expressed, NAT1 and NAT2. A third isoform, NATP, is a pseudogene and is not expressed. The NAT2 gene contains mutations that decrease NAT2 activity. This mutations was first seen as slow acetylation compared to the normal, fast acetylation of the antituberculosis drug isoniazid. Incidence of the slow acetylator phenotype is high in Middle Eastern populations (70%), average (50%) in Europeans, Americans and Australians and low in Asians (<25% in Chinese, Japanese and Koreans). N-acetylation and methylation pathways differ from other conjugation pathways in that they mask an amine with a nonionizable group so that the conjugates are less water soluble than the parent compound. However, certain N-acetlylations facilitate urinary excretion.
N-acetylation occurs in two sequential steps via a ping-pong Bi-Bi mechanism. In the first step, the acetyl group from acetyl-CoA is transferred to a cysteine residue in NAT, with consequent release of coenzyme-A. In the second step, the acetyl group is released from the acetylated NAT to the substrate, subsequently regenerating the enzyme.
PMID: 2340091, 12052143, 1559981

Parent pathway: Phase II - Conjugation of compounds

Steps in order:

Step 1: The acetyl group from acetyl-CoA is transferred to NAT1
Ac-CoA + NAT1 → CoA-SH + AcC-NAT1
Location: cytosol
Enzyme or catalyst: NAT1, protein-cysteine S-acyltransferase activity (EC 2.3.1)
N-acetylation occurs in two sequential steps via a ping-pong Bi-Bi mechanism. In the first step, the acetyl group from acetyl-CoA is transferred to a conserved cysteine residue (position 68) in the active site of NAT, with consequent release of coenzyme-A. In the second step, the acetyl group is transferred to the acceptor substrate and the enzyme returns to its initial state.
Where:
  Ac-CoA = acetyl-CoA(4-)
  CoA-SH = coenzyme A(4-)
  AcC-NAT1: with S-acetyl-L-cysteine at 68
PMID: 1559981
Leads to: step 2

Step 2: NAT1 acetylation
NAT1 substrate + AcC-NAT1 → NAT1 acetylated conjugate + NAT1
Location: cytosol
Enzyme or catalyst: AcC-NAT1, arylamine N-acetyltransferase activity (EC 2.3.1.5)
Typical NAT 1 substrates were chosen as examples. They are sulfanilamide, 4-aminosalicylate, 4-aminobenzoate and N-hydroxy 4-aminobiphenyl (Hong et al. 2017).
Where:
  NAT1 substrate = any of NHABP, ABENZ, ASAL, SAMD
  NHABP = N-hydroxy-4-aminobiphenyl
  ABENZ = 4-aminobenzoic acid
  ASAL = 4-aminosalicylic acid
  SAMD = sulfanilamide
  NAT1 acetylated conjugate = any of N-acetoxy-1,1'-biphenyl-4-amine, NAcPAB, NAcPAS, sulfacetamide
  NAcPAB = 4-acetamidobenzoate
  NAcPAS = 4-acetamidosalicylate
PMID: 28380339
Leads to: step 1

Step 3: NAT2 acetylation
AcC-NAT2 + NAT2 substrate → NAT2 acetylated conjugate + NAT2
Location: cytosol
Enzyme or catalyst: AcC-NAT2, arylamine N-acetyltransferase activity (EC 2.3.1.5)
Typical NAT 2 substrates were chosen as examples. They are paraxanthine, isoniazid and N-hydroxy 4-aminobiphenyl.
Where:
  AcC-NAT2: with S-acetyl-L-cysteine at 68
  NAT2 substrate = any of Paraxanthine, ISNZ, NHABP
  Paraxanthine = 1,7-dimethylxanthine
  ISNZ = isoniazide
  NAT2 acetylated conjugate = any of AFMU, NAcISNZ, N-acetoxy-1,1'-biphenyl-4-amine
  AFMU = 5-acetamido-6-formamido-3-methyluracil
  NAcISNZ = N'-acetylisoniazid
PMID: 23517104, 8353847, 8068562
Leads to: step 4

Step 4: The acetyl group from acetyl-CoA is transferred to NAT2
Ac-CoA + NAT2 → AcC-NAT2 + CoA-SH
Location: cytosol
Enzyme or catalyst: NAT2, protein-cysteine S-acyltransferase activity (EC 2.3.1)
N-acetylation occurs in two sequential steps via a ping-pong Bi-Bi mechanism. In the first step, the acetyl group from acetyl-CoA is transferred to a conserved cysteine residue (position 68) in the active site of NAT, with consequent release of coenzyme-A. In the second step, the acetyl group is transferred to the acceptor substrate and the enzyme returns to its initial state.
PMID: 1559981
Leads to: step 3

Members (2): NAT1, NAT2